Organism: Homo sapiens

Subunits
Integrin alpha-V (ITGAV, UniProt P06756). The alpha-V (ITGAV) integrins are receptors for vitronectin, cytotactin, fibronectin, fibrinogen, laminin, matrix metalloproteinase-2, osteopontin, osteomodulin, prothrombin, thrombospondin and vWF. They recognize the sequence R-G-D in a wide array of ligands. In case of HIV-1 infection, the interaction with extracellular viral Tat protein seems to enhance angiogenesis in Kaposi's sarcoma lesions.
Integrin beta-5 (ITGB5, UniProt P18084). Integrin alpha-V/beta-5 (ITGAV:ITGB5) is a receptor for fibronectin. It recognizes the sequence R-G-D in its ligand.
Vitronectin (VTN, UniProt P04004). Vitronectin is a cell adhesion and spreading factor found in serum and tissues. Vitronectin interact with glycosaminoglycans and proteoglycans. Is recognized by certain members of the integrin family and serves as a cell-to-substrate adhesion molecule. Inhibitor of the membrane-damaging effect of the terminal cytolytic complement pathway.

Enzyme or complex: ITGB5-ITGAV-VTN complex